N(7)-methylguanine-tRNA biosynthesis in Salmonella typhimurium (strain LT2 / SGSC1412 / ATCC 700720)

Class: tRNA modification

Member: tRNA (guanine-N(7)-)-methyltransferase, gene trmB (STM3109), UniProt Q8ZM40, EC 2.1.1.33
  guanosine(46) in tRNA + S-adenosyl-L-methionine = N(7)-methylguanosine(46) in tRNA + S-adenosyl-L-homocysteine [RHEA:42708]
  Function: Catalyzes the formation of N(7)-methylguanine at position 46 (m7G46) in tRNA.
  Evidence for the pathway: by sequence model
